Target: AVPR1A
Organism: Homo sapiens
Identifier: P37288
Protein name: Vasopressin V1a receptor

Regulation collected from pathway and interaction resources:
- AVP (Vasopressin-neurophysin 2-copeptin) activates AVPR1A [CellChatDB, CellPhoneDB, CellTalkDB, EMBRACE, Fantom5, Guide2Pharma, HPMR, HPRD, ICELLNET, KEGG, Ramilowski2015, Wang, connectomeDB2020, iTALK, scConnect; PMID 10519430, 10780976, 10866830, 12446593, 15084136, 1560825, 8106369, 9264324, 9322919, 9334232, 9459574, 9864265, 9884074, 10858434]
- OXT (Oxytocin-neurophysin 1 proprotein) activates AVPR1A [CellPhoneDB, CellTalkDB, EMBRACE, Fantom5, Guide2Pharma, ICELLNET, Ramilowski2015, connectomeDB2020, iTALK, scConnect; PMID 10519430, 12660315, 8106369, 9264324, 9322919, 9334232, 9459574, 9884074, 30737392]
- CXCL12 (Stromal cell-derived factor 1) acts on AVPR1A [CellTalkDB; PMID 29386406]
- GRK5 (G protein-coupled receptor kinase 5) acts on AVPR1A [HPRD, PhosphoPoint; PMID 10858434]
- PRKCA (Protein kinase C alpha type) acts on AVPR1A [HPRD, PhosphoPoint; PMID 10858434]
- VIP (VIP peptides) acts on AVPR1A [CellTalkDB; PMID 32103204]
- Signalling regulators without a cited paper, each activates AVPR1A: ATF6B, GNA13 [KEGG]

Intercellular roles and location: cell surface, extracellular, intracellular, plasma membrane, plasma membrane transmembrane, receptor, transmembrane
SIGNOR pathways: GPCR_HCC